Organism: Homo sapiens

Regulation collected from pathway and interaction resources:
Binding partners, no direction known: RCL1 [BioGRID, HINT, IntAct; PMID 37451810, 33961781, 34516797, 35271311]

Intercellular roles and location: intracellular

Target: BMS1
Identifier: Q14692
Protein name: Ribosome biogenesis protein BMS1 homolog